(3R)-beta-leucine:NAD+ oxidoreductase(deaminating)
KEGG reaction R03960

[Equation]
(3R)-beta-Leucine + NAD+ + H2O <=> beta-Ketoisocaproate + Ammonia + NADH + H+

[Pathways]
* Valine, leucine and isoleucine degradation

[Orthologs]
* leucine dehydrogenase (K00263)
